Candidate Homo sapiens genes, from OCR of the figure and alias matching: APP, AFP, NCSTN, IDE, LPL, LEP, BAD, FADD, ABO, SNCA, ATR, TRAF2, GHS, APC, TUBB, IL6, TNF, MTOR, INS, INSR

Caption: AD pathway with target genes of downregulated miRNAs highlighted. The schema represents the AD pathway in KEGG. The red scale represents the proteins encoded by genes known to be targets of downregulated miRNAs. A darker color, indicates a greater number of miRNAs that target the genes encoding that specific protein. If the protein is white, no miRNA targets any gene there. In particular, given that miRNAs are downregulated in our analysis, we can expect these genes to be upregulated.
Paper: MicroRNAs Modulate the Pathogenesis of Alzheimer’s Disease: An In Silico Analysis in the Human Brain. Agnese Gugliandolo, et al. Genes (Basel). 2020 Sep;11(9):983. PMC7564652, F4
Pathway figure: AD pathway with target genes of downregulated miRNAs highlighted
